Ortholog: myogenesis-regulating glycosidase
KEGG ortholog K24727
Symbol: MYORG
EC: 3.2.1.-

[Diseases]
  Familial idiopathic basal ganglia calcification (H01574)

[Functional classification]
  KEGG Orthology (KO) > Not Included in Pathway or Brite > Unclassified: metabolism > Enzymes with EC numbers

[Genes in model organisms]
  Homo sapiens (human): MYORG
  Mus musculus (house mouse): Myorg
  Drosophila melanogaster (fruit fly): tobi, CG33080
  Rattus norvegicus (rat): Myorg
  Danio rerio (zebrafish): myorg, si:ch211-117c19.1

[Cross-references]
  CAZy: GH31

[References]
  Yao XP et al. Biallelic Mutations in MYORG Cause Autosomal Recessive Primary Familial Brain Calcification. Neuron 98:1116-1123.e5 (2018) doi:10.1016/j.neuron.2018.05.037
